SynGO synapse annotation of Abl2
GO-CAM causal activity model. Organism: Mus musculus.
Rationale: Fig.1: "Arg is localized and enriched at dendritic spines" - "Arg-RFP was selectively enriched in >90% of dendritic spines, while co-expressed green fluorescent protein (GFP) was found at comparable levels in both dendritic spines and dendrite shafts (Fig. 1A, B)." - "Although Arg-RFP localizes predominantly to the post-synaptic compartment, shown by its colocalization with the postsynaptic marker PSD-95 (Fig. 1F), residual levels of Arg have also been localized to presynaptic terminals (Moresco et al., 2003; Sfakianos et al., 2007)". Experimental description: - "Balb/c mice were purchased from Charles River Laboratories..." - Species of overexpressed Abl2 is not stated in the paper nor in the referenced M&M of PMID:15138293. Authors were contacted for information (dd 21/2/2018, [e-mail address]). Answer: "Hi Pim Thank you for doing this. It was mouse Abl2. Tony"
Gene products: Abl2

Annotated activities:
1. activity of Abl2 [cell-based assay, confocal microscopy, over expression analysis: PMID 23365224]
   occurs in: postsynapse (part of glutamatergic synapse (part of hippocampal formation)) [PMID 23365224]